Extranuclear and nontranscriptional effects of RA and vitamin A
Vitamin A and retinoid signaling: genomic and nongenomic effects. Ziad Al Tanoury, et al. J Lipid Res. 2013 Jul;54(7):1761-1775. PMC3679380, Fig. 5

Extranuclear and nontranscriptional effects of RA and vitamin A. (A) A subpopulation of RARα is present in membrane lipid rafts and initiates cascades of kinase activations upon RA binding. In various epithelial and fibroblast cells, in response to RA, RARα localized in lipid rafts interacts with Gαq proteins and activates Rho-GTPases, p38MAPK, and MSK1. However, in neuronal cells, in response to RA, RARα activates Erks through the activation of the PI3K/Akt pathway. Whether Erks activate downstream effectors is unknown, but RSK2 would be an interesting candidate. Strikingly, in neuronal cells, RA has been also shown to activate Erks via RARγ in association with the Src kinase. (B) Vitamin A bound to RBP binds to the extracellular moiety of Stra6 and triggers the phosphorylation of its cytosolic domain. Phosphorylated STRA6 recruits and activates JAK2, which in turns phosphorylates STAT5. Then STAT5 translocates to the nucleus to regulate gene expression.

Candidate Homo sapiens genes, from OCR of the figure and alias matching: RARA, STRA6, SRC, JAK2
